# VTA1

Organism: Saccharomyces cerevisiae S288C
Source: Gene Ontology annotations (SGD)

Activated targets (1):
- VPS4 (S000006377), AAA family ATPase VPS4: target of ATPase activator activity, direct assay, PMID 16505166; target of ATPase activator activity, mutant phenotype, PMID 16505166; target of ATPase activator activity, direct assay, PMID 16601096

Regulator gene: S000004171, Vta1p
